zinc finger-containing ubiquitin peptidase 1
KEGG ortholog K24134
Symbol: ZUP1, ZUFSP
EC: 3.4.19.12

Functional classification:
* KEGG Orthology (KO) > Brite Hierarchies > Protein families: genetic information processing > Ubiquitin system
* Enzymes > 3. Hydrolases > 3.4  Acting on peptide bonds (peptidases) > 3.4.19  Omega peptidases > 3.4.19.12  ubiquitinyl hydrolase 1
* Ubiquitin system > Deubiquitinating enzyme (DUB) > Ubiquitin-specific proteases (UBPs) > ZUFSP

Genes in model organisms:
* Homo sapiens (human): ZUP1
* Mus musculus (house mouse): Zup1
* Arabidopsis thaliana (thale cress): AT5G24680
* Rattus norvegicus (rat): Zup1
* Danio rerio (zebrafish): zup1
* Oryza sativa japonica (Japanese rice): 4328021

Cross-references:
* GO: 0036459

References:
* Haahr P et al. ZUFSP Deubiquitylates K63-Linked Polyubiquitin Chains to Promote Genome Stability. Mol Cell 70:165-174.e6 (2018) doi:10.1016/j.molcel.2018.02.024
